# MTTP (Microsomal triglyceride transfer protein large subunit, P55157), Homo sapiens

Lipid metabolism enzyme curated in SwissLipids (SLP:000000411). Curated reactions: 4.

- 1,2-diacyl-sn-glycero-3-phosphocholine => 1,2-diacyl-sn-glycero-3-phosphocholine [RHEA:38572]
- 1,2-diacyl-sn-glycero-3-phosphoethanolamine => 1,2-diacyl-sn-glycero-3-phosphoethanolamine [RHEA:38896]
- 1 Cholesterol esters => 1 Cholesterol esters [RHEA:39008]
- 1 triacyl-sn-glycerol => 1 triacyl-sn-glycerol [RHEA:39012]